A compound

Properties:
  Formula: C17H20N2S
  Exact mass: 284.1347
  Mol weight: 284.42

This compound is Promazine.
KEGG compound C07379

Comment:
  Same as: D08430

Cross-references:
  CAS: 58-40-2
  PubChem: 9583
  ChEBI: 8459
  PDB-CCD: P2Z[PDBj]
  J-GLOBAL: J2.805C
